Regulon: EutR regulon
Organism: Agrobacterium tumefaciens str. C58 (Cereon)
Source: RegPrecise 3
Regulator type: Transcription factor
Size: 9 genes in 2 operons
Method: comparative genomics reconstruction; positions are relative to the first gene's start codon
Biological process: Ectoine utilization
Regulator family: GntR/MocR
Regulator locus tag: Atu4760
Regulog: EutR - Rhizobiales

Regulated operons:
Operon EutR
  Site: TCGAAAACGAGACAAT at -19 (score 3.1)
  EutR (Atu4760): Transcriptional regulator of GntR family with aminotransferase-like domain
Operon eutB-eutC-eutD-eutE-ehuB-ehuC-ehuD-ehuA
  Sites: ATTGAATCATTACAAT at -74 (score 3.9); ATTGACATGATTTTAT at -52 (score 4.2)
  eutB (Atu4759): ectoine utilization protein, threonine dehydratase (EC 4.3.1.19)
  eutC (Atu4758): ectoine utilization protein EutC
  eutD (Atu4757): ectoine utilization protein EutD, dipeptidase
  eutE (Atu4756): ectoine utilization protein EutE, deacylase
  ehuB (Atu4755): ectoine/hydroxyectoine ABC transporter, solute-binding protein
  ehuC (Atu4754): ectoine/hydroxyectoine ABC transporter, permease protein EhuC
  ehuD (Atu4753): ectoine/hydroxyectoine ABC transporter, permease protein EhuD
  ehuA (Atu4752): ectoine/hydroxyectoine ABC transporter, ATP-binding protein
